GlcNAc-(1->4)-MurNAc-pentapeptide-diphospho-decaprenol (cpd23184) in ModelSEED biochemistry

formula C90H144N8O28P2, charge -4, mass 1850.0; SMILES CC(=O)N[C@H]1[C@H](O[C@H]2[C@H](O[C@H](C)C(=O)N[C@@H](C)C(=O)N[C@H](CCC(=O)N[C@@H](CCC[C@@H]([NH3+])C(=O)[O-])C(=O)N[C@H](C)C(=O)N[C@H](C)C(=O)[O-])C(=O)[O-])[C@@H](NC(C)=O)[C@@H](OP(=O)([O-])OP(=O)([O-])OC/C=C(/C)CC/C=C(/C)CC/C=C(/C)CC/C=C(/C)CC/C=C(/C)CC/C=C(/C)CC/C=C(/C)CC/C=C(\C)CC/C=C(\C)CCC=C(C)C)O[C@@H]2CO)O[C@H](CO)[C@@H](O)[C@@H]1O; InChIKey AQVONDPMIZLLED-SCGPKVQTSA-J

Synonyms: Dec-PP-[beta-D-GlcNAc-(1->4)]-MurNAc-L-Ala-gamma-D-Glu-meso-DAP-D-Ala-D-Ala; N-acetylglucosamine--N-acetylmuramyl-(pentapeptide) pyrophosphoryl-decaprenol; decapreny-diphospho-GlcNAc-(1->4)-MurNAc-pentapeptide; decaprenyl-pyrophosphoryl-(N-acetylglucosamine)-N-acetylmuramoyl-(pentapeptide); decaprenyl-pyrophosphoryl-(N-acetylglucosamine)-N-acetylmuramyl-(pentapeptide); lipid II (Myvcobacteria); {beta-D-GlcNAc-(1->4)-3-O-[L-Ala-gamma-D-Glu-DAP-D-Ala-D-Ala]-MurNAc}-PP-Dec

MetaCyc CPD-11998

Formed in:
- UDP-N-acetylglucosamine + N-acetylmuramoyl-pentapeptide-diphospho-decaprenol <=> UDP + H+ + GlcNAc-(1->4)-MurNAc-pentapeptide-diphospho-decaprenol (rxn21323, EC 2.4.1.227)
- H+ [outside] + GlcNAc-(1->4)-MurNAc-pentapeptide-diphospho-decaprenol [inside] <=> H+ [inside] + GlcNAc-(1->4)-MurNAc-pentapeptide-diphospho-decaprenol [outside] (rxn58630)
- (2Z,6Z,10Z,14Z,18Z,22Z,26Z,30Z,34E)-Decaprenyl diphosphate => GlcNAc-(1->4)-MurNAc-pentapeptide-diphospho-decaprenol (rxn60443)
Consumed in:
- 2 GlcNAc-(1->4)-MurNAc-pentapeptide-diphospho-decaprenol <=> H+ + (2Z,6Z,10Z,14Z,18Z,22Z,26Z,30Z,34E)-Decaprenyl diphosphate + [N-acetylglucosamine-N-acetylmuramoyl-L-alanyl-D-glutamyl-L-lysyl-D-alanyl-D-alanine]2 diphospho-decaprenyl (rxn21617, EC 2.4.1.129)